Ankrah2021 - Genome scale metabolic model of Drosophila gut microbe Acetobacter tropicalis (BioModels MODEL2002040004): genome-scale metabolic model of Acetobacter tropicalis
An important goal for many nutrition-based microbiome studies is to identify the metabolic function of microbes in complex microbial communities and its impact on host physiology. This research can be confounded by poorly-understood effects of community composition and host diet on the metabolic traits of individual taxa. Here, we investigated these multi-way interactions by constructing and analyzing metabolic models comprising every combination of five bacterial members of the Drosophila gut microbiome (from single taxa to the five-member community of Acetobacter and Lactobacillus species) under three nutrient regimes. We show that the metabolic function of Drosophila gut bacteria is dynamic, influenced by community composition and responsive to dietary modulation. Furthermore, we show that ecological interactions such as competition and mutualism identified from the growth patterns of gut bacteria are underlain by a diversity of metabolic interactions, and show that the bacteria tend to compete for amino acids and B vitamins more frequently than for carbon sources. Our results reveal that in addition to fermentation products such as acetate, intermediates of the tricarboxylic acid (TCA) cycle including 2-oxoglutarate and succinate are produced at high flux and cross-fed between bacterial taxa suggesting important roles for TCA cycle intermediates in modulating Drosophila gut microbe interactions and the potential to influence host traits. These metabolic models provide spe

The model has 1247 reactions, 1107 metabolites and 771 genes. Metabolites by compartment: cytoplasm 906, extracellular 138, periplasm 63.

Subsystems (reactions, genes):
- Transport: 181, 79
- Exchange: 138, 0
- Fatty Acid Elongation-Saturated: 39, 10
- Purine metabolism: 38, 30
- Glycerophospholipid metabolism: 37, 11
- Vitamin B12 (cobalamin) biosynthesis: 33, 22
- Cardiolipin Biosynthesis: 28, 4
- Fatty Acid Elongation-Unsaturated: 21, 10
- Membrane Lipid Metabolism: 20, 5
- Oxidative Phosphorylation: 19, 52
- Starch and sucrose metabolism: 19, 8
- Vitamin B9 (folate) biosynthesis: 17, 16
- Pyruvate metabolism: 16, 27
- tRNA Charging: 16, 17
- Vitamin B7 (biotin) biosynthesis: 15, 12
- Pentose phosphate pathway: 15, 17
- Arginine biosynthesis: 14, 23
- Unassigned: 14, 25
- Cofactor and Prosthetic Group Biosynthesis: 14, 15
- CDP-Diacylglycerol Biosynthesis: 14, 3
- CDP-diacylglycerol biosynthesis: 14, 5
- Phosphatidylethanolamine Biosynthesis: 14, 2
- Glycolysis/gluconeogenesis: 13, 18
- Lipopolysaccharide biosynthesis: 13, 14
- Vitamin B3 (niacin) biosynthesis: 12, 10
- Citric acid cycle: 12, 15
- Terpenoid backbone biosynthesis: 11, 10
- Fatty acid biosynthesis: 11, 1
- Fatty acid metabolism: 11, 4
- Ubiquinol-8 biosynthesis: 10, 11
- Pyrimidine metabolism: 10, 13
- Peptidoglycan Biosynthesis: 10, 8
- Peptidoglycan Maturation: 10, 8
- Histidine biosynthesis: 9, 11
- Lysine biosynthesis: 9, 10
- Chorismate biosynthesis: 9, 9
- Cysteine and methionine metabolism: 9, 8
- Tyrosine metabolism: 9, 10
- Sulfur metabolism: 9, 4
- Porphyrin and chlorophyll metabolism: 9, 9
- One carbon pool by folate: 9, 7
- Glyoxylate and dicarboxylate metabolism: 9, 10
- Tryptophan biosynthesis: 8, 9
- Vitamin B2 (riboflaavin) biosynthesis: 8, 7
- Alternate Carbon Metabolism: 8, 9
- Methionine biosynthesis: 7, 7
- Vitamin B1 (thiamine) biosynthesis: 7, 11
- Vitamin B6 (pyridoxine) biosynthesis: 7, 6
- Purine metabolism (Guanosine nucleotide biosynthesis): 7, 7
- Lipopolysaccharide Biosynthesis / Recycling: 7, 2
- Leucine biosynthesis: 6, 5
- Arginine metabolism: 6, 5
- Fructose and mannose metabolism: 6, 6
- Pyrimidine metabolism (UMP biosynthesis): 6, 8
- Pyrimidine metabolism (deoxyribonucleotide de novo biosynthesis): 6, 6
- Purine metabolism (5-Aminoimidazole Ribonucleotide biosynthesis): 6, 8
- Purine metabolism (IMP biosynthesis): 6, 5
- Isoleucine biosynthesis: 5, 7
- Serine biosynthesis: 5, 10
- Vitamin B5 (pantothenate) biosynthesis: 5, 6
- Glycolysis/Gluconeogenesis: 5, 15
- Pentose and glucuronate interconversions: 5, 6
- Galactose metabolism: 5, 7
- Propanoate metabolism: 5, 7
- Methylglyoxal Metabolism: 5, 6
- Benzoate degradation: 5, 7
- Nucleotide Salvage Pathway: 5, 1
- Threonine biosynthesis: 4, 3
- Valine biosynthesis: 4, 6
- Glutamate metabolism: 4, 8
- Proline metabolism: 4, 3
- Nitrogen metabolism: 4, 3
- Coenzyme A biosynthesis: 4, 3
- Heme Biosynthesis: 4, 5
- Butanoate metabolism: 4, 3
- Pyrimidine metabolism (UTP and CTP de novo biosynthesis): 4, 6
- Purine metabolism (Adenosine ribonucleotide biosynthesis): 4, 3
- UDP-N-Acetyl-D-Glucosamine Biosynthesis I: 4, 3
- Aminosugar and nucleotide sugar metabolism: 4, 4
- Fatty Acid Biosynthesis Initiation: 4, 8
- Glycerophospholipid Metabolism: 4, 1
- Phenylalanine biosynthesis: 3, 3
- Proline biosynthesis: 3, 5
- Tyrosine biosynthesis: 3, 2
- Alanine metabolism: 3, 7
- Methionine metabolism: 3, 4
- Vitamin B2 (riboflaavin) metabolism: 3, 3
- Siroheme biosynthesis: 3, 1
- Glutathione metabolism: 3, 8
- Pyruvate Metabolism: 3, 3
- Purine metabolism (Adenosine deoxyribonucleotides de novo biosynthesis): 3, 4
- Inositol phosphate metabolism: 3, 2
- Murein Recycling: 3, 2
- Exchange/demand reaction: 3, 9
- Sink reaction: 3, 0
- Aspartate biosynthesis: 2, 6
- Sulfate assimilation: 2, 2
- Cysteine biosynthesis: 2, 3
- beta-Alanine metabolism: 2, 7
- Glycine, serine and threonine metabolis: 2, 6
- Histidine metabolism: 2, 8
- Phenylalanine metabolism: 2, 2
- Valine metabolism: 2, 1
- Vitamin B7 (biotin) metabolism: 2, 3
- Carotenoid biosynthesis: 2, 4
- Glutathione biosynthesis: 2, 2
- GDP-Mannose Biosynthesis: 2, 2
- ROS detoxification: 2, 1
- Lipoate metabolism: 2, 2
- Pyrimidine metabolism (deoxyribonucleotide phosphorylation): 2, 3
- Pyrimidine metabolism (CMP phosphorylation): 2, 2
- Polyisoprenoid Biosynthesis: 2, 2
- Amino sugar and nucleotide sugar metabolism: 2, 2
- Demand reaction: 2, 0
- Asparagine biosynthesis: 1, 1
- Glutamate biosynthesis: 1, 2
- Glutamine biosynthesis: 1, 1
- Glycine biosynthesis: 1, 1
- D-Alanine metabolism: 1, 1
- Aspartate metabolism: 1, 1
- Glycine, serine and threonine metabolism: 1, 1
- Lysine degradation: 1, 1
- Threonine metabolism: 1, 2
- Retinol metabolism: 1, 4
- Pantothenate and CoA biosynthesis: 1, 1
- Ubiquinone and other terpenoid-quinone biosynthesis: 1, 2
- Anaplerotic Reactions: 1, 1
- Purine metabolsm: 1, 1
- Cell Envelope Biosynthesis: 1, 1
- Fatty acid synthesis: 1, 2
- Cell wall biosynthesis: 1, 1
- Transport, Inner Membrane: 1, 1
- Inorganic Ion  Metabolism: 1, 2
- Biomass: 1, 0

Biomass reaction AT_biomass: 0.000223 10-Formyltetrahydrofolate [cytoplasm] + 2.6e-05 [2Fe-2S] iron-sulfur cluster [cytoplasm] + 0.000223 2-Octaprenyl-6-hydroxyphenol [cytoplasm] + 0.00026 [4Fe-4S] iron-sulfur cluster [cytoplasm] + 0.513689 L-Alanine [cytoplasm] + 0.000223 S-Adenosyl-L-methionine [cytoplasm] + 0.295792 L-Arginine [cytoplasm] + 0.241055 L-Asparagine [cytoplasm] + 0.241055 L-Aspartate [cytoplasm] + 75.5522 ATP [cytoplasm] + 2e-06 Biotin [cytoplasm] + 0.005205 Calcium [cytoplasm] + 0.005205 Chloride [cytoplasm] + 0.000576 Coenzyme A [cytoplasm] + 2.5e-05 Co2+ [cytoplasm] + 0.133508 CTP [cytoplasm] + 0.000709 Cu2+ [cytoplasm] + 0.09158 L-Cysteine [cytoplasm] + 0.026166 dATP [cytoplasm] + 0.027017 dCTP [cytoplasm] + 0.027017 dGTP [cytoplasm] + 0.026166 dTTP [cytoplasm] + 0.000223 Flavin adenine dinucleotide oxidized [cytoplasm] + 0.006715 Fe2+ [cytoplasm] + 0.007808 Fe3+ [cytoplasm] + 0.26316 L-Glutamine [cytoplasm] + 0.26316 L-Glutamate [cytoplasm] + 0.612638 Glycine [cytoplasm] + 0.215096 GTP [cytoplasm] + 70.0288 H2O [cytoplasm] + 0.094738 L-Histidine [cytoplasm] + 0.290529 L-Isoleucine [cytoplasm] + 0.195193 potassium [cytoplasm] + 0.019456 KDO(2)-lipid IV(A) [cytoplasm] + 0.450531 L-Leucine [cytoplasm] + 0.343161 L-Lysine [cytoplasm] + 0.153686 L-Methionine [cytoplasm] + 0.008675 magnesium [cytoplasm] + 0.000223 5,10-Methylenetetrahydrofolate [cytoplasm] + 0.000691 Mn2+ [cytoplasm] + 7e-06 Molybdate [cytoplasm] + 0.013894 two disacharide linked murein units, pentapeptide crosslinked tetrapeptide (A2pm->D-ala) (middle of chain) [periplasm] + 0.001831 Nicotinamide adenine dinucleotide [cytoplasm] + 0.000447 Nicotinamide adenine dinucleotide phosphate [cytoplasm] + 0.013013 Ammonium [cytoplasm] + 0.000323 nickel [cytoplasm] + 0.045946 phosphatidylethanolamine (dihexadecanoyl, n-C16:0) [cytoplasm] + 0.02106 phosphatidylethanolamine (dihexadec-9enoyl, n-C16:1) [cytoplasm] + 0.185265 L-Phenylalanine [cytoplasm] + 0.000223 Protoheme [cytoplasm] + 0.221055 L-Proline [cytoplasm] + 0.000223 Pyridoxal 5-phosphate [cytoplasm] + 0.000223 Riboflavin [cytoplasm] + 0.215792 L-Serine [cytoplasm] + 0.000223 Siroheme [cytoplasm] + 0.004338 Sulfate [cytoplasm] + 9.8e-05 Succinyl-CoA [cytoplasm] + 0.000223 5,6,7,8-Tetrahydrofolate [cytoplasm] + 0.000223 Thiamine diphosphate [cytoplasm] + 0.253687 L-Threonine [cytoplasm] + 0.056843 L-Tryptophan [cytoplasm] + 0.137896 L-Tyrosine [cytoplasm] + 5.5e-05 Undecaprenyl diphosphate [cytoplasm] + 0.144104 UTP [cytoplasm] + 0.423162 L-Valine [cytoplasm] + 0.000341 Zinc [cytoplasm] => 75.3772 ADP [cytoplasm] + 75.3772 H+ [cytoplasm] + 75.3732 Phosphate [cytoplasm] + 0.773903 Diphosphate [cytoplasm]